SUMO catalytic cycle
Targeting SUMOylation in glioblastoma: A novel avenue for therapy and biomarker discovery. Wiktoria Dubanosow, et al. Genes Dis. 2026 May;13(3). PMC12874428, F1

The SUMO catalytic cycle. The diagram illustrates the SUMOylation pathway, including its key steps: maturation, activation, conjugation, ligation, and de-modification. The process begins with SUMO precursors undergoing maturation by SUMO-specific proteases (SENPs). Activated SUMO proteins are transferred to the E1 enzyme (SAE1-SAE2 heterodimer) in an ATP-dependent process. Subsequently, the activated SUMO is handed over to the E2 enzyme (Ubc9) through conjugation. E3 ligases then facilitate the transfer of SUMO from Ubc9 to the lysine residue of target proteins, forming an isopeptide bond. Finally, SENPs catalyze deSUMOylation to reverse the modification, ensuring dynamic regulation of protein function.25
